Non-Canonical Wnt-signaling: Non-canonical Wnt/PCP (planar cell polarity) pathway
The Wnt Signaling Pathway in Cancer. Yann Duchartre, et al. Crit Rev Oncol Hematol. ;99:141-149. PMC5853106, F2

A: Non-Canonical Wnt-signaling: Non-canonical Wnt/PCP (planar cell polarity) pathway. Wnt ligand binding to frizzled receptors leads to activation of Dishevelled (Dvl) which recruits DAAM1 (Dishevelled associated activator of morphogenesis 1) enhancing the stimulation of GTPases Rac (Ras-related C3 botulinum toxin substrate) and RHOA (Ras homolog gene family member A) leading to actin cytoskeleton rearrangement. In addition, Dvl activates Rac and finally JNK (c-Jun-N-terminal-kinase) thereby modulating cell migration.B: Non-canonical Wnt/calcium pathway. Wnt ligands bind to frizzled receptors and Ror/Ryk co-receptors, activating Dvl and trimeric G-proteins (Gα,β,γ). This leads to the generation of IP3 (inositol 1,4,5-triphosphate) and DAG2 (diacylglycerol) through PLC (Phospholipase C) activation. IP3 triggers the release of calcium ions (Ca2+) from the endoplasmic reticulum activating calmodulin and subsequently CAMKII (calcium/calmodulin- dependent kinase II), TAK-1 (TGF-β activated kinase 1) and NLK (Nemo-like kinase) thereby inhibiting the canonical Wnt pathway. Moreover, calmodulin activation stimulates calcineurin and NFAT (Nuclear Factor of Activated T-cells) involved in adhesion and migration processes. This pathway activates also PKC (Protein Kinase C) and Cdc42 (cell division control protein 42) rearranging the actin cytoskeleton. Arrows indicate activation, blunt ended lines indicate inhibition/blockade.

Text mining of the figure suggests these Homo sapiens genes: CA1, RYK, CAT, RHOA, CDC42, NLK
Text mining of the figure suggests these Mus musculus genes: pcp, Ryk, Cat, Rhoa, Cdc42, Nlk
